Pathway: gluconeogenesis
Organism: Acinetobacter baumannii (strain AB0057)

Class: Carbohydrate biosynthesis

Member: Phosphoenolpyruvate carboxykinase [GTP], gene pckG (AB57_3085), UniProt B7I624, EC 4.1.1.32
  oxaloacetate + GTP = phosphoenolpyruvate + GDP + CO2 [RHEA:10388]
  Cofactors: Mn(2+)
  Location: Cytoplasm
  Function: Catalyzes the conversion of oxaloacetate (OAA) to phosphoenolpyruvate (PEP), the rate-limiting step in the metabolic pathway that produces glucose from lactate and other precursors derived from the citric acid cycle.
  Evidence for the pathway: by sequence model
Member: Glucose-6-phosphate isomerase, gene pgi (AB57_0113), UniProt B7IBR9, EC 5.3.1.9
  alpha-D-glucose 6-phosphate = beta-D-fructose 6-phosphate [RHEA:11816]
  Location: Cytoplasm
  Evidence for the pathway: by sequence model
Member: Triosephosphate isomerase, gene tpiA (AB57_0411), UniProt B7I3R5, EC 5.3.1.1
  D-glyceraldehyde 3-phosphate = dihydroxyacetone phosphate [RHEA:18585]
  Location: Cytoplasm
  Function: Involved in the gluconeogenesis. Catalyzes stereospecifically the conversion of dihydroxyacetone phosphate (DHAP) to D-glyceraldehyde-3-phosphate (G3P).
  Evidence for the pathway: by sequence model
